One subsystem of Published model iRS605_fixed, a genome-scale metabolic model of an organism that the file does not name: 1 reaction.
The model file names no subsystems; reactions are grouped by the subsystem or pathway that their identifiers have in BiGG, VMH, KEGG or MetaCyc, so a group may be only a fragment of its pathway.

1. 1-acylglycerol-3-phosphate O-acyltransferase
   1,2-Diacyl-sn-glycerol 3-phosphate + CoA -> 1-Acyl-sn-glycerol 3-phosphate + Acyl-CoA  (cytosol)

Subsystem: Cell Wall/Membrane/Envelope Metabolism